etoxazole
Drosophila melanogaster, Comparative Toxicogenomics Database, MeSH C508136

Interactions in context:
- KKV protein affects the susceptibility to etoxazole (PMID 27930336)
